POLR2F: pathway-derived functional interactions
Reactome functional interaction network. Organism: Homo sapiens.

POLR2F acts on [activation, catalysis, inhibition, same complex, same reaction, shared input] H3-3A, H4C1.
POLR2F acts on [catalysis, same complex, shared input] ACIN1, AQR, BCAS2, BUD13, BUD31, C9ORF78, CACTIN, CASC3, CCAR1, CCDC12, CDC40, CDC5L, CHERP, CRNKL1, CTNNBL1, CWC15, CWC22, CWC25, CWC27, DDX41, DDX42, DDX46, DHX16, DHX35, DHX38, DHX8, DNAJC8, EIF4A3, ELL2, ELL3, FAM32A, FAM50A, GPATCH1, GPKOW, GTF2A1, GTF2A2, GTF2B, GTF2E1, GTF2E2, HSPA8, ICE1, ICE2, INTS1, INTS10, INTS11, INTS12, INTS13, INTS14, INTS2, INTS3, INTS4, INTS5, INTS6, INTS7, INTS8, INTS9, ISY1, LENG1, MAGOH, MAGOHB, MFAP1, NABP1, NABP2, NKAP, NSRP1, PHF5A, PLRG1, PNN, PPIE, PPIG, PPIL1, PPIL2, PPIL3, PPIL4, PPP1R8, PPWD1, PRCC, PRKRIP1, PRPF18, PRPF19, PRPF38A, PUF60, RBM17, RBM22, RBM5, RBM8A, RBMX2, RNF113A, RNPS1, RPS27A, SAP18, SDE2, SF3A1, SF3A2, SF3A3, SF3B1, SF3B2, SF3B3, SF3B4, SF3B5, SF3B6, SLU7, SMNDC1, SNIP1, SNRPA1, SNRPB2, SNRPN, SNW1, STEEP1, SYF2, TAF1, TAF10, TAF11, TAF12, TAF13, TAF15, TAF1L, TAF2, TAF3, TAF4, TAF4B, TAF5, TAF6, TAF7, TAF9, TAF9B, TBP, TCERG1, U2SURP, UBA52, UBB, UBC, UBL5, UPF3B, WBP4, WDR70, XAB2, YJU2, ZC3H8, ZMAT2, ZNF830.
POLR2F acts on [catalysis, shared input] CWF19L2, GCFC2, TFIP11.
POLR2F acts on and is acted on by [activation, catalysis, same complex, same reaction, shared input] H3C1, H3C15.
POLR2F acts on and is acted on by [activation, catalysis, same complex, shared input] ELL.
POLR2F acts on and is acted on by [catalysis, same complex, same reaction, shared input] POLR2A, POLR2B, POLR2C, POLR2D, POLR2E, POLR2G, POLR2H, POLR2I, POLR2J, POLR2K, POLR2L.
POLR2F acts on and is acted on by [catalysis, same complex, shared input] CCNH, CDK7, DHX15, ERCC2, ERCC3, GTF2F1, GTF2F2, GTF2H1, GTF2H2, GTF2H3, GTF2H4, GTF2H5, MNAT1, PQBP1, SNRPB, SNRPD1, SNRPD2, SNRPD3, SNRPE, SNRPF, SNRPG, WBP11.
POLR2F acts on and is inhibited (-) by [activation, inhibition, same complex, same reaction, shared input] EGR2.
POLR2F acts on and is inhibited (-) by [activation, inhibition] HOXB3.
POLR2F is acted on by [activation, same complex, shared input] SUPT4H1, SUPT5H.
POLR2F is acted on by [activation, same complex] PCF11.
POLR2F is acted on by [activation] CBX3, GSK3B, HOXA1, MYBL1, NFIA, NFIB, NFIC, NFIX, SSB, SSU72.
POLR2F is acted on by [catalysis, same complex, same reaction, shared input] ASH2L, DPY30, KDM6A, KMT2C, KMT2D, NCOA6, PAGR1, PAXIP1, RBBP5, WDR5.
POLR2F is acted on by [catalysis, same complex, shared input] CCNK, CCNT1, CCNT2, CDK9, CTDP1.
POLR2F is acted on by [catalysis] LIG1, LIG3, METTL14, METTL3, WTAP, XRCC1.
POLR2F is functionally linked, without direction, to [activation, inhibition, same complex, shared input] ESRP1, ESRP2, HNRNPA1, HNRNPF, HNRNPH1, HNRNPM, PTBP1, RBFOX2, TIA1, TIAL1.
POLR2F is functionally linked, without direction, to [same complex, same reaction, shared input] EP300, HOXB1, MEIS1, NCOA3, PBX1, PKNOX1, RARA, RARG, RXRA.
POLR2F is functionally linked, without direction, to [same complex, shared input] AFF4, AGO1, AGO2, ALYREF, BAZ1B, BDP1, BRF1, BRF2, CAVIN1, CDC73, CDK12, CREBBP, CTCF, CTR9, CUL4A, CUL4B, DDB1, DDX21, DDX23, DDX39B, DDX5, DEK, DHX9, EAF1, EAF2, EFTUD2, ELOA, ELOA2, ELOB, ELOC, ERCC1, ERCC4, ERCC5, ERCC6, ERCC8, ESR1, FUS, GTF3A, GTF3C1, GTF3C2, GTF3C3, GTF3C4, GTF3C5, GTF3C6, HNRNPA2B1, HNRNPA3, HNRNPC, HNRNPD, HNRNPH2, HNRNPK, HNRNPL, HNRNPR, HNRNPU, HTATSF1, IK, IWS1, KAT2A, KAT2B, LEO1, LSM2, LSM3, LSM4, LSM5, LSM6, LSM7, LSM8, LUC7L3, MAFB, MLLT1, MLLT3, MTREX, MYBBP1A, MYO1C, NCBP1, NCBP2, NELFA, NELFB, NELFCD, NELFE, PAF1, PAX6, PCBP1, PCBP2, PCNA, PDCD7, PHAX, POLD1, POLD2, POLD3, POLD4, POLK, POLR1A, POLR1B, POLR1C, POLR1D, POLR1E, POLR1F, POLR1G, POLR1H, POU2F1, POU2F2, PPIH, PRP4K, PRPF3, PRPF31, PRPF4, PRPF40A, PRPF6, PRPF8, RARB, RBM10, RBM25, RBM39, RBM42, RBM7, RBMX, RBX1, RFC1, RFC2, RFC3, RFC4, RFC5, RNGTT, RNMT, RNPC3, RPA1, RPA2, RPA3, RPAP2, RPRD1A, RPRD1B, RPRD2, RRN3, RTF1, SART1, SF1, SKIC8, SMARCA5, SMU1, SNAPC1, SNAPC2, SNAPC3, SNAPC4, SNAPC5, SNRNP200, SNRNP25, SNRNP27, SNRNP35, SNRNP40, SNRNP48.
POLR2F is functionally linked, without direction, to [same complex, shared input] SNRNP70, SNRPA, SNRPC, SNU13, SP1, SRRM1, SRRM2, SRRT, SRSF1, SRSF10, SRSF11, SRSF12, SRSF2, SRSF3, SRSF4, SRSF5, SRSF6, SRSF7, SRSF8, SRSF9, SSRP1, SUGP1, SUPT16H, SUPT6H, TAF1A, TAF1B, TAF1C, TAF1D, TAF8, TCEA1, TRA2B, TTF1, TXNL4A, U2AF1, U2AF1L4, U2AF2, UBTF, USP39, USP7, UVSSA, XPA, YBX1, YY1, ZCRB1, ZMAT5, ZNF143, ZRSR2.
POLR2F is functionally linked, without direction, to [same complex] CD2BP2, CLP1, CPSF1, CPSF2, CPSF3, CPSF4, CPSF6, CPSF7, CRCP, CSTF1, CSTF2, CSTF2T, CSTF3, ELAVL1, ELAVL2, FIP1L1, HNRNPA0, HNRNPUL1, JUN, NUDT21, PABPN1, PAPOLA, POLR3A, POLR3B, POLR3C, POLR3D, POLR3E, POLR3F, POLR3G, POLR3GL, POLR3H, POLR3K, SYMPK, WDR33.
POLR2F is functionally linked, without direction, to [same reaction] CNOT6, CNOT9, PIAS2, ZNF335.
POLR2F is functionally linked, without direction, to [shared input] ACTB, AJUBA, COPS2, COPS3, COPS4, COPS5, COPS6, COPS7A, COPS7B, COPS8, EED, EZH2, GPS1, HDAC3, NCOR1, PCGF2, RBBP4, RBBP7, SUZ12.
POLR2F is inhibited by (-) [inhibition] ACD, ATRX, DAXX, POT1, TERF1, TERF2, TERF2IP, TINF2.